Caption: Display of lanthipeptide precursors on the N- and C-termini of phage pIII. N-terminal pIII display of largely unmodified lanthipeptide precursors (left panel). Translocation of unstructured peptide–pIII fusions from the cytoplasm (CP) via the Sec pathway (Sec) is fast allowing little or no lanthionine introduction by ProcM, whereas modified lanthipeptides are poorly transported via the narrow Sec pore. Prior to phage assembly, the precursor peptide (ocher) is exposed to the periplasm (PP) and no longer accessible to ProcM. C-terminal display of lanthipeptides (right panel). After translocation of the pIII–peptide fusion, the C-terminal exposed peptide remains in the cytoplasm allowing ProcM-catalyzed lanthionine introduction (indicated by a blue cycle). Phage display of modified peptide is accomplished after incorporation of pIII into the phage coat and subsequent extrusion of the phage particle into the medium. Black arrows indicate movement of capsid proteins to the phage assembly site. OmpA signal sequence in pIII fusions (black box), leader peptide (yellow box), linker sequences (black line), relevant phage coat proteins (as numbered), outer membrane (OM), and inner membrane (IM) are highlighted
Paper: Phage display and selection of lanthipeptides on the carboxy-terminus of the gene-3 minor coat protein. Johannes H. Urban, et al. Nat Commun. 2017;8:1500. PMC5686179, F5
Pathway figure: Display of lanthipeptide precursors on the N- and C-termini of phage pIII
